Caption: Lipid metabolic pathways in immune cells. Fatty acid oxidation pathway converts fatty acids into multiple intermediates (including acetyl-CoA, NADH and FADH2) for energy generation. Fatty acid synthesis is essential for activation-induced proliferation and differentiation of effector T cells.
Paper: Immunometabolism in the pathogenesis of systemic lupus erythematosus. Chen-xing Zhang, et al. J Transl Autoimmun. 2020;3:100046. PMC7388408, F3
Pathway figure: Lipid metabolic pathways in immune cells
